ccnb1:cdk1 (ccnb1:cdk1 complex)
Signalling relations curated in SPIKE. Organism: Homo sapiens.

- Complex with members: CCNB1, CDK1
- Downstream: ccnb1:cdk1 activates (+) BRCA1 by phosphorylation [Johnson 2009, PMID 19683496]